L-glutamine:tRNA(Gln) ligase (AMP-forming)
KEGG reaction R03652

[Equation]
ATP + L-Glutamine + tRNA(Gln) <=> AMP + Diphosphate + Glutaminyl-tRNA

[Compounds]
* ATP (C00002, C10H16N5O13P3)
* Diphosphate (C00013, H4P2O7)
* AMP (C00020, C10H14N5O7P)
* L-Glutamine (C00064, C5H10N2O3)
* tRNA(Gln) (C01640)
* Glutaminyl-tRNA (C02282, C20H29N7O12PR(C5H8O6PR)n)

[Substrate-product pairs]
* tRNA(Gln) / Glutaminyl-tRNA (RC00055)
* L-Glutamine / Glutaminyl-tRNA (RC00523)

[Pathways]
* Aminoacyl-tRNA biosynthesis (map00970)
* Metabolic pathways (map01100)

[Enzymes]
* glutamine---tRNA ligase (EC 6.1.1.18)

[Orthologs]
* glutaminyl-tRNA synthetase (QARS, glnS, K01886): human QARS1; budding yeast GLN4; Arabidopsis OVA9, AT5G19720; E. coli glnS

[Cross-references]
* RHEA: 20124
